# CLN2

Organism: Saccharomyces cerevisiae
Source: iPTMnet
Note: the organism is that of the substrates

Substrates (phosphorylation sites) (5):
- BEM3 (GTPase-activating protein BEM3): S195 (PhosphoGRID); S222 (PhosphoGRID); S254 (PhosphoGRID); S585 (PhosphoGRID); S880 (PhosphoGRID); PMID 17914457, 19684113, 20702584, 21177495
- FAR1 (cyclin-dependent protein serine/threonine kinase inhibiting protein FAR1): S87 (PhosphoGRID); PMID 17330950, 9367986, 9632750
- SIC1 (cyclin-dependent protein serine/threonine kinase inhibiting protein SIC1): S191 (PhosphoGRID); S69 (PhosphoGRID); S80 (PhosphoGRID); T173 (PhosphoGRID); PMID 11734846, 19684113, 19795423, 19823750, 21177495, 9334303, 20399186, 15665377, 9346239
- STE20 (mitogen-activated protein kinase kinase kinase kinase STE20): S547 (PhosphoGRID); S562 (PhosphoGRID); PMID 10359756, 17287358, 17330950, 17563356, 19779198, 19795423, 19823750, 20489023, 20702584, 21177495, 18407956
- STE5 (Ste5p): S11 (PhosphoGRID); S43 (PhosphoGRID); S69 (PhosphoGRID); S71 (PhosphoGRID); S81 (PhosphoGRID); T102 (PhosphoGRID); T29 (PhosphoGRID); T4 (PhosphoGRID); PMID 17289571, 19684113, 19779198
